Organism: Mus musculus

Components:
- Trappc3 (Trafficking protein particle complex subunit 3, UniProt O55013)
- Trappc13 (Trafficking protein particle complex subunit 13, UniProt Q3TIR1)
- Trappc10 (Trafficking protein particle complex subunit 10, UniProt Q3TLI0)
- Trappc9 (Trafficking protein particle complex subunit 9, UniProt Q3U0M1)
- Trappc1 (Trafficking protein particle complex subunit 1, UniProt Q5NCF2)
- Trappc5 (Trafficking protein particle complex subunit 5, UniProt Q9CQA1)
- Trappc2 (Trafficking protein particle complex subunit 2, UniProt Q9CQP2)
- Trappc6b (Trafficking protein particle complex subunit 6B, UniProt Q9D289)
- Trappc4 (Trafficking protein particle complex subunit 4, UniProt Q9ES56)
- Trappc2l (Trafficking protein particle complex subunit 2-like protein, UniProt Q9JME7)

Evidence: biological system reconstruction evidence based on inference from background scientific knowledge used in manual assertion (ECO:0005547)
References: PMID 24917561, PMID 27066478

Complex: TRAPP II complex
Complex Portal accession: CPX-4764
Also called: transport protein particle complex; TRAPP-II complex

Multimeric vesicle tethering complex involved in vesicle transport between endoplasmic reticulum and Golgi compartments and in the regulation of COPI vesicle coating. Acts as guanine exchange factors towards RAB1 (P62821) and RabE/Rab11 (P62492).

Properties: Evolutionary conserved complex and originally described in yeast, where three TRAPP complexes are known to exist: TRAPPI(CPX-1940), TRAPPII (CPX-1939) and TRAPPIII(CPX-1383). In mammals only TRAPPII and TRAPPIII (CPX-4766) exist, they share a common core subcomplex (also called TRAPPI) formed by TRAPPC1, TRAPPC2, TRAPPC2L, TRAPPC3, TRAPPC4 and TRAPPC5.

Gene Ontology: TRAPPII protein complex (GO:1990071); guanyl-nucleotide exchange factor activity (GO:0005085); vesicle coating (GO:0006901); endoplasmic reticulum to Golgi vesicle-mediated transport (GO:0006888); vesicle tethering (GO:0099022); cytoplasm (GO:0005737)